KIF26B (kinesin family member 26B)
Signalling relations curated in SPIKE. Organism: Homo sapiens.

Interacts with: MAP4K4 (Y2H) [PMID 20936779]